Clock-Bmal1-Cry1 complex
Mus musculus, CORUM

CLOCK:BMAL1 binds to an E-box sequence in DNA and CRY binds stably to the CLOCK:BMAL1:E-box ternary complex independently of PER.

Synonyms: Arntl-Clock-Cry1-(DNA-E-box) complex
Functions: E-box binding; CLOCK-BMAL transcription complex; circadian rhythm; nucleus
Cell line: fibroblasts
Purification: blue native page; coimmunoprecipitation
Reference: PMID 21613214

Subunits (3):
- Cry1 (cryptochrome circadian regulator 1): Cryptochrome-1
- Clock (clock circadian regulator): Circadian locomoter output cycles protein kaput
- Bmal1 (basic helix-loop-helix ARNT like 1): Aryl hydrocarbon receptor nuclear translocator-like protein 1
